Regulon: VanR regulon
Organism: Rhizobium leguminosarum bv. viciae 3841
Source: RegPrecise 3
Regulator type: Transcription factor
Regulation mode: repressor
Size: 3 genes in 2 operons
Method: comparative genomics reconstruction; positions are relative to the first gene's start codon
Biological process: Vanillate utilization
Effector: Vanillate
Regulator family: GntR/Others
Regulator locus tag: pRL90257
Regulog: VanR - Rhizobiales

Regulated operons:
- vanR. Sites: TGTATACA at -246 (score 4.9); GGTATACA at -100 (score 4.1). Genes: vanR (pRL90257): Transcriptional regulator for ferulate or vanillate catabolism, GntR family.
- pRL90256-gcvT. Sites: TGTATACC at -196 (score 4.1); TGTATACA at -50 (score 4.9). Genes: pRL90256: 5,10-methylenetetrahydrofolate reductase (EC 1.5.1.20); gcvT (pRL90255): vanillate/3-O-methylgallate O-demethylase.
